Tetrodotoxin
Homo sapiens, Comparative Toxicogenomics Database, MeSH D013779

Tetrodotoxin results in decreased activity of protein:
- CRH (PMID 12906840)
- SCN9A (PMID 17522141)

Tetrodotoxin results in decreased phosphorylation of protein:
- MAPK1, MAPK3 (PMID 30205134)

Interactions in context:
- Tetrodotoxin inhibits the reaction [DDT results in increased expression of APP mRNA] (PMID 35946953)
- 3,5-dichloro-N-(1-(2,2-dimethyltetrahydropyran-4-ylmethyl)-4-fluoropiperidin-4-ylmethyl)benzamide promotes the reaction [Tetrodotoxin inhibits the reaction [Oxygen deficiency promotes the reaction [BDNF protein results in increased transport of Calcium]]] (PMID 26095976)
- Tetrodotoxin inhibits the reaction [Oxygen deficiency promotes the reaction [BDNF protein results in increased transport of Calcium]] (PMID 26095976)
- Tetrodotoxin inhibits the reaction [Permethrin results in increased phosphorylation of MAPK1 protein] (PMID 30205134)
- Tetrodotoxin inhibits the reaction [Permethrin results in increased phosphorylation of MAPK3 protein] (PMID 30205134)
- Tetrodotoxin inhibits the reaction [decamethrin results in decreased expression of SCN2A mRNA] (PMID 25358543)
- Tetrodotoxin inhibits the reaction [decamethrin results in decreased expression of SCN3A mRNA] (PMID 25358543)

Effects on cell and tissue processes:
- Tetrodotoxin inhibits the reaction [Amphetamine affects cellular calcium ion homeostasis], in Mesencephalon, Neural Stem Cells, Cell Line, Intracellular Space (PMID 33269408)
- Tetrodotoxin inhibits the reaction [Dopamine affects cellular calcium ion homeostasis], in Mesencephalon, Neural Stem Cells, Cell Line, Intracellular Space (PMID 33269408)
- Tetrodotoxin inhibits the reaction [Veratridine affects cellular calcium ion homeostasis], in Mesencephalon, Neural Stem Cells, Cell Line, Intracellular Space (PMID 33269408)
- Tetrodotoxin inhibits the reaction [Permethrin results in increased membrane depolarization], in Hep G2 Cells (PMID 30205134)
- Tetrodotoxin inhibits the reaction [notoginsenoside R1 inhibits the reaction [APP protein modified form results in increased negative regulation of long-term synaptic potentiation]], in CA1 Region, Hippocampal, Pyramidal Cells (PMID 25213453)
- Tetrodotoxin affects voltage-gated sodium channel activity, in Mesencephalon, Neural Stem Cells, Cell Line, Intracellular Space (PMID 33269408)
